H290-51
Rattus norvegicus, Comparative Toxicogenomics Database, MeSH C088233

Effects on cell and tissue processes:
- H290-51 results in decreased membrane lipid catabolic process, in Kidney (PMID 8800371)
